A compound

## Properties
  Formula: C17H20F6N2O3
  Exact mass: 414.1378
  Mol weight: 414.34

The compound described above: Flecainide
KEGG compound C07001

## Comment
  Same as: D07962

## Cross-references
  CAS: 54143-55-4
  PubChem: 9214
  NIKKAJI: J12.413C
